MNXR163740: germacra-1(10),4,11(13)-trien-12-oate,[reduced NADPH---hemoprotein reductase]:oxygen oxidoreductase (8beta-hydroxylating)

Reaction: 8beta-hydroxygermacra-1(10),4,11(13)-trien-12-oate + [Oxidized NADPH---hemoprotein reductase] + H2O = germacra-1(10),4,11(13)-trien-12-oate + [Reduced NADPH---hemoprotein reductase] + O2
Not balanced or not checked.
Compounds:
- 8beta-hydroxygermacra-1(10),4,11(13)-trien-12-oate (MNXM147885; chebi:142464), C15H21O3, charge -1, SMILES C=C(C(=O)[O-])[C@H]1C/C=C(\C)CC/C=C(\C)C[C@H]1O
- [Oxidized NADPH---hemoprotein reductase] (MNXM729103; keggC:C03161)
- H2O (WATER; mnx:WATER), H2O, charge 0, SMILES [H]O[H]
- germacra-1(10),4,11(13)-trien-12-oate (MNXM1830; chebi:61301), C15H21O2, charge -1, SMILES C=C(C(=O)[O-])[C@H]1C/C=C(\C)CC/C=C(\C)CC1
- [Reduced NADPH---hemoprotein reductase] (MNXM728239; keggC:C03024)
- O2 (MNXM735438; chebi:15379), O2, charge 0, SMILES O=O
EC numbers: 1.14.14.168 (germacreene A acid 8beta-hydroxylase)

The same reaction in each source database:
- KEGG R12266 (germacra-1(10),4,11(13)-trien-12-oate,[reduced NADPH---hemoprotein reductase]:oxygen oxidoreductase (8beta-hydroxylating)): Germacrene A acid + [Reduced NADPH---hemoprotein reductase] + Oxygen <=> 8beta-Hydroxygermacrene A acid + [Oxidized NADPH---hemoprotein reductase] + H2O
